Pikfyve (MGI:MGI:1335106)
Organism: Mus musculus
Type: Gene Ontology causal activity model

Annotated activities:
- Pikfyve acts causally upstream of or within myelin assembly [genetic interaction: PMID 22028665]
- Pikfyve has protein binding; input Spag9 [physical interaction: PMID 19056739]
Other statements:
- Pikfyve (located in cell-cell junction) [direct assay: PMID 23793062]
- Pikfyve (located in cytoplasmic vesicle) [direct assay: PMID 11112776]
- Pikfyve (located in cytosol) [direct assay: PMID 11112776]
- Pikfyve (located in not insulin-responsive compartment) [direct assay: PMID 11112776]
- Pikfyve (located in perinuclear region of cytoplasm) [direct assay: PMID 19056739]